Propoxur
organism not stated, Comparative Toxicogenomics Database, MeSH D001074

Propoxur results in decreased activity of protein:
- ACHE (PMID 21251949)
